rapK to phrK operon
Bacillus subtilis 168, SubtiWiki

Genes in order:
1. rapK (BSU_18910): response regulator aspartate phosphatase
2. phrK (BSU_18920): phosphatase (RapK) regulator

Repressed by: abrB
Activated by: phoP
Sigma factor: sigH
